MNXR154200: Acetylation of Homoserine

Reaction: Acetylhomoserine (MNXM1092512) + CoA (MNXM727276) = acetyl-CoA (MNXM1104266) + L-homoserine (MNXM353)
Not balanced or not checked.
Compounds:
- Acetylhomoserine (MNXM1092512; biggM:achom__L)
- CoA (MNXM727276; chebi:57287), C21H32N7O16P3S, charge -4, SMILES CC(C)(COP(=O)([O-])OP(=O)([O-])OC[C@H]1O[C@@H](N2C=NC3=C2N=CN=C3N)[C@H](O)[C@@H]1OP(=O)([O-])[O-])[C@@H](O)C(=O)NCCC(=O)NCCS
- acetyl-CoA (MNXM1104266; chebi:57288), C23H34N7O17P3S, charge -4, SMILES CC(=O)SCCNC(=O)CCNC(=O)[C@H](O)C(C)(C)COP(=O)([O-])OP(=O)([O-])OC[C@H]1O[C@@H](N2C=NC3=C2N=CN=C3N)[C@H](O)[C@@H]1OP(=O)([O-])[O-]
- L-homoserine (MNXM353; chebi:57476), C4H9NO3, charge 0, SMILES [NH3+][C@@H](CCO)C(=O)[O-]

The same reaction in each source database:
- BiGG ACHOMm (Acetylation of Homoserine): Coenzyme A + H+ + Acetylhomoserine = Acetyl-CoA + L-Homoserine
